Cocaine degradation: steps and enzymes across species

Class: Alkaloid degradation. Curated in 1 organisms.

Members:
- Cocaine esterase (EC 3.1.1.84), 1 protein: cocaine + H2O = ecgonine methyl ester + benzoate + H(+)
